AGK: innate immunity interactions
Curated in InnateDB. Organism: Homo sapiens.

ADRB2 interacts with AGK (physical association). affinity chromatography technology, epithelial cell, embryonic kidney cell line, PMID 23798571
RNF2 interacts with AGK (physical association). coimmunoprecipitation, epithelial cell, prostate gland, PMID 24457600; affinity chromatography technology, PMID 24457600